MNXR188135: Glucuronolactone reductase

Reaction: L-gulono-1,4-lactone + NADP(+) = D-glucurono-3,6-lactone + H(+) + NADPH
Mass and charge balanced.
Compounds:
- L-gulono-1,4-lactone (MNXM1105120; chebi:17587), C6H10O6, charge 0, SMILES O=C1O[C@H]([C@@H](O)CO)[C@H](O)[C@@H]1O
- NADP(+) (MNXM5; chebi:58349), C21H25N7O17P3, charge -3, SMILES NC(=O)C1=CC=C[N+]([C@@H]2O[C@H](COP(=O)([O-])OP(=O)([O-])OC[C@H]3O[C@@H](N4C=NC5=C4N=CN=C5N)[C@H](OP(=O)([O-])[O-])[C@@H]3O)[C@@H](O)[C@H]2O)=C1
- D-glucurono-3,6-lactone (MNXM1105901; chebi:18268), C6H8O6, charge 0, SMILES O=C[C@H](O)[C@H]1OC(=O)[C@@H](O)[C@H]1O
- H(+) (MNXM1; mnx:PROTON), H, charge 1, SMILES [H+]
- NADPH (MNXM738702; chebi:57783), C21H26N7O17P3, charge -4, SMILES NC(=O)C1=CN([C@@H]2O[C@H](COP(=O)([O-])OP(=O)([O-])OC[C@H]3O[C@@H](N4C=NC5=C4N=CN=C5N)[C@H](OP(=O)([O-])[O-])[C@@H]3O)[C@@H](O)[C@H]2O)C=CC1
EC numbers: 1.1.1.2 (alcohol dehydrogenase (NADP(+))); 1.1.1.20 (glucuronolactone reductase); 1.1.1.21 (aldose reductase)

The same reaction in each source database:
- BiGG GLRASE (Glucuronolactone reductase): H+ + Nicotinamide adenine dinucleotide phosphate - reduced + D-glucurono-6,3-lactone = Nicotinamide adenine dinucleotide phosphate + L-Gulono-1,4-lactone
- KEGG R03183 (L-gulono-1,4-lactone:NADP+ 1-oxidoreductase): L-Gulono-1,4-lactone + NADP+ <=> D-Glucuronolactone + NADPH + H+
- MetaCyc GLUCURONOLACTONE-REDUCTASE-RXN: L-gulono-1,4-lactone + NADP+ => D-glucurono-6,3-lactone + NADPH + H+
- Rhea 18925: L-gulono-1,4-lactone + NADP(+) = D-glucurono-3,6-lactone + NADPH + H(+)
- SABIO-RK 3012: NADP+ + L-Gulono-1,4-lactone = H+ + NADPH + D-Glucurono-3,6-lactone
- ModelSEED rxn02278 (L-Gulono-1,4-lactone:NADP+ 1-oxidoreductase; GRase; L-gulono-1,4-lactone:NADP+ 1-oxidoreductase; R03183; glucuronolactone reductase; gulonolactone dehydrogenase): NADP + L-Gulonolactone = NADPH + H+ + Glucurone
- ModelSEED rxn31892 (L-Gulono-1,4-lactone:NADP+ 1-oxidoreductase; GRase; L-gulono-1,4-lactone:NADP+ 1-oxidoreductase; glucuronolactone reductase; gulonolactone dehydrogenase; rxn747_m): NADP + L-Gulonolactone = NADPH + H+ + Glucurone
- ModelSEED rxn31893 (L-Gulono-1,4-lactone:NADP+ 1-oxidoreductase; GRase; L-gulono-1,4-lactone:NADP+ 1-oxidoreductase; glucuronolactone reductase; gulonolactone dehydrogenase; rxn747_p): NADP + L-Gulonolactone = NADPH + H+ + Glucurone
- VMH GLRASE: Nicotinamide adenine dinucleotide phosphate + L-gulono-1,4-lactone => h + Nicotinamide adenine dinucleotide phosphate - reduced + D-glucurono-6,3-lactone
